MSI2: innate immunity interactions
Curated in InnateDB. Organism: Homo sapiens.

BMI1 interacts with MSI2 (physical association). coimmunoprecipitation, epithelial cell, prostate gland, PMID 24457600; affinity chromatography technology, PMID 24457600
RNF2 interacts with MSI2 (physical association). coimmunoprecipitation, epithelial cell, prostate gland, PMID 24457600; affinity chromatography technology, PMID 24457600
SUZ12 interacts with MSI2 (physical association). anti bait coimmunoprecipitation, epithelial cell, prostate gland, PMID 24457600; affinity chromatography technology, PMID 24457600